Curated chemical-gene interactions, Comparative Toxicogenomics Database
Organism: Gobius niger

The compound results in increased activity of protein:
- AHRR (PMID 15597882)

The compound results in decreased expression of:
- CYP1A1 (PMID 15597882)

Interactions in context:
- the compound inhibits the reaction [AHRR protein results in increased expression of CYP1A1 mRNA] (PMID 15597882)

Compound: Estrogens (MeSH D004967)
